Organism: Saccharomyces cerevisiae S288C

Components:
MUD1 (U1 small nuclear ribonucleoprotein A, UniProt P32605)
PRP40 (Pre-mRNA-processing protein PRP40, UniProt P33203)
PRP39 (Pre-mRNA-processing factor 39, UniProt P39682)
SMB1 (Small nuclear ribonucleoprotein-associated protein B, UniProt P40018)
SMX2 (Small nuclear ribonucleoprotein G, UniProt P40204)
SMD3 (Small nuclear ribonucleoprotein Sm D3, UniProt P43321)
SNU71 (U1 small nuclear ribonucleoprotein component SNU71, UniProt P53207)
SMX3 (Small nuclear ribonucleoprotein F, UniProt P54999)
NAM8 (Protein NAM8, UniProt Q00539)
SNP1 (U1 small nuclear ribonucleoprotein 70 kDa homolog, UniProt Q00916)
SMD1 (Small nuclear ribonucleoprotein Sm D1, UniProt Q02260)
PRP42 (U1 small nuclear ribonucleoprotein component PRP42, UniProt Q03776)
SNU56 (56 kDa U1 small nuclear ribonucleoprotein component, UniProt Q03782)
YHC1 (U1 small nuclear ribonucleoprotein C, UniProt Q05900)
SMD2 (Small nuclear ribonucleoprotein Sm D2, UniProt Q06217)
LUC7 (Protein LUC7, UniProt Q07508)
SME1 (Small nuclear ribonucleoprotein E, UniProt Q12330)
RNA URS000012D749_559292

Evidence: biological system reconstruction evidence based on inference from background scientific knowledge used in manual assertion (ECO:0005547)
References: PMID 19941820, PMID 22762203

Complex: U1 small nuclear ribonucleoprotein complex
Complex Portal accession: CPX-23

Non-coding RNA containing complex that is involved in mRNA splicing. U1 snRNP binds to the 5-prime splice site contributing to the formation of the Commitment complex (CPX-1418) during spliceosome assembly. The spliceosome is a highly dynamic structure, assembled by sequential binding and release of the small nuclear RNAs and protein factors which removes intronic sequence from pre-mRNA. After assembly of the precatalytic spliceosome, U1 is released during the activation of the spliceosome.

Properties: SMB1, SMD1, SMD2, SMD3, SME1, SMX3 and SMX2 assemble in a heptameric protein ring on the Sm site of the small nuclear RNA to form the core snRNP.

Gene Ontology: pre-mRNA 5'-splice site binding (GO:0030627); U1 snRNP (GO:0005685); mRNA 5'-splice site recognition (GO:0000395); nucleus (GO:0005634); spliceosomal complex (GO:0005681)